# Lurbinectedin (USAN/INN)
KEGG drug D11644
Also called: Zepzelca (TN)

Properties:
Formula: C41H44N4O10S
Exact mass: 784.2778
Mol weight: 784.87

Efficacy:
Antineoplastic, Alkylating agent

Diseases:
Small cell lung cancer

Targets:
DNA

Classification:
Anatomical Therapeutic Chemical (ATC) classification > L ANTINEOPLASTIC AND IMMUNOMODULATING AGENTS > L01 ANTINEOPLASTIC AGENTS > L01X OTHER ANTINEOPLASTIC AGENTS > L01XX Other antineoplastic agents > L01XX69 Lurbinectedin
USP drug classification > Antineoplastics > Alkylating Agents > Alkylating Agents, Other > Lurbinectedin
New drug approvals in the USA [br08319.html] > New molecular entities and new therapeutic biological products
New drug approvals in the USA, Europe and Japan [br08328.html] > Approval dates by FDA, EMA and PMDA

Comment:
Tetrahydroisoquinoline alkaloid
ATC code: L01XX69
Product: D11644<US>

Cross-references:
CAS: 497871-47-3
PubChem: 405226511
ChEBI: 746908
